iCHOv1_DG44: Phospholipid Metabolism
Organism: Cricetulus griseus
1 reaction and 4 genes.
The model file names no subsystems; reactions are grouped by the subsystem or pathway that their identifiers have in BiGG, VMH, KEGG or MetaCyc, so a group may be only a fragment of its pathway.

- ATP + Myo-Inositol hexakisphosphate → ADP + 5 Diphosphoinositol pentakisphosphate in the cytosol. 5 diphosphoinositol 1 2 3 4 6 pentakisphosphate synthase (EC 2.7.4.21), encoded by Ip6k1 or Ppip5k1 or Ppip5k2 or Ip6k3. Rhea 12795, 12796; KEGG R09087; MetaNetX MNXR101584.